Curated chemical-gene interactions, Comparative Toxicogenomics Database
Organism: Mus musculus

Interactions in context:
- [the compound binds to and results in increased activity of NR1I2 protein] inhibits the reaction [Trinitrobenzenesulfonic Acid results in increased expression of CCL3 protein] (PMID 21599020)
- the compound inhibits the reaction [Trinitrobenzenesulfonic Acid results in increased expression of CCL3 protein] (PMID 21599020)
- [the compound co-treated with Trinitrobenzenesulfonic Acid] results in increased expression of CYP3A11 mRNA (PMID 21599020)
- [the compound binds to and results in increased activity of NR1I2 protein] inhibits the reaction [Trinitrobenzenesulfonic Acid results in increased expression of IFNG protein] (PMID 21599020)
- the compound inhibits the reaction [Trinitrobenzenesulfonic Acid results in increased expression of IFNG protein] (PMID 21599020)
- [the compound co-treated with Trinitrobenzenesulfonic Acid] results in increased expression of IL10 protein (PMID 21599020)
- [the compound binds to and results in increased activity of NR1I2 protein] inhibits the reaction [Trinitrobenzenesulfonic Acid results in increased expression of MPO protein] (PMID 21599020)
- the compound inhibits the reaction [Trinitrobenzenesulfonic Acid results in increased expression of MPO protein] (PMID 21599020)
- [the compound binds to and results in increased activity of NR1I2 protein] inhibits the reaction [Trinitrobenzenesulfonic Acid results in increased expression of TNF protein] (PMID 21599020)
- [the compound co-treated with Trinitrobenzenesulfonic Acid] results in increased expression of TGFB1 protein (PMID 21599020)
- the compound inhibits the reaction [Trinitrobenzenesulfonic Acid results in increased expression of TNF protein] (PMID 21599020)

Compound: Rifaximin (MeSH D000078262)
